Methyl-CpG-binding domain protein 2 (gene MBD2, UniProt Q9Z2E1, HMDBP12765); also called Methyl-CpG-binding protein MBD2

Organism: Mus musculus
Specific function: Binds CpG islands in promoters where the DNA is methylated at position 5 of cytosine within CpG dinucleotides. Binds hemimethylated DNA as well. Recruits histone deacetylases and DNA methyltransferases. Acts as transcriptional repressor and plays a role in gene silencing. Functions as a scaffold protein, targeting GATAD2A and GATAD2B to chromatin to promote repression (By similarity). May enhance the activation of some unmethylated cAMP-responsive promoters (By similarity). Selectively represses transcription activity of methylated rRNA promoters.
Domains: MBD (PF01429), MBD_C (PF14048), MBDa (PF16564)

Associated metabolites:
CpG dinucleotides

Gene Ontology:
Biological process: negative regulation of transcription from RNA polymerase II promoter; response to mechanical stimulus; response to nutrient levels; methylation-dependent chromatin silencing; maternal behavior; cellular response to organic cyclic compound; positive regulation of Wnt receptor signaling pathway; embryonic organ development; regulation of DNA methylation; cellular protein-containing complex assembly; positive regulation of chromatin binding; heart development; aging; regulation of cell proliferation; response to estradiol stimulus
Cellular component: heterochromatin; nucleus; histone deacetylase complex; cytoplasm; cytosol; chromatin; nucleoplasm
Molecular function: chromatin binding; methyl-CpG binding; siRNA binding; C2H2 zinc finger domain binding; DNA binding; protein domain specific binding; mRNA binding

References:
PMID 15489334, PMID 9774669, PMID 10441743, PMID 14610093, PMID 19468303